Kulyashov2020 - Genome-Scale Metabolic Model for Geobacillus icigianus (BioModels BIOMD0000001091): Ethylbenzene degradation
Organism: Geobacillus icigianus
1 reaction and 1 gene.
The model assigns no subsystems; reactions are grouped by the KEGG pathway of their KEGG reaction, so a group may be only a fragment of its pathway.

- 2-Hydroxy-6-oxo-octa-2,4-dienoate + H2O ⇌ H+ + Oxopent-4-enoate + Propionate in the cytosol. 2-Hydroxy-6-oxo-octa-2,4-dienoate acylhydrolase (EC 3.7.1.-), encoded by EP10_11175.